Pathway: L-valine biosynthesis
Organism: Listeria monocytogenes serotype 4a (strain HCC23)

Class: Amino-acid biosynthesis

Sub-pathway: L-valine from pyruvate
Step 2 of 4: Ketol-acid reductoisomerase (NADP(+)), gene ilvC (LMHCC_0574), UniProt B8DBU5, EC 1.1.1.86
  (2R)-2,3-dihydroxy-3-methylbutanoate + NADP(+) = (2S)-2-acetolactate + NADPH + H(+) [RHEA:22068]
  (2R,3R)-2,3-dihydroxy-3-methylpentanoate + NADP(+) = (S)-2-ethyl-2-hydroxy-3-oxobutanoate + NADPH + H(+) [RHEA:13493]
  Cofactors: Mg(2+)
  Function: Involved in the biosynthesis of branched-chain amino acids (BCAA). Catalyzes an alkyl-migration followed by a ketol-acid reduction of (S)-2-acetolactate (S2AL) to yield (R)-2,3-dihydroxy-isovalerate. In the isomerase reaction, S2AL is rearranged via a Mg-dependent methyl migration to produce 3-hydroxy-3-methyl-2-ketobutyrate (HMKB). In the reductase reaction, this 2-ketoacid undergoes a metal-dependent reduction by NADPH to yield (R)-2,3-dihydroxy-isovalerate.
  Evidence for the pathway: by sequence model
Step 3 of 4: Dihydroxy-acid dehydratase, gene ilvD (LMHCC_0577), UniProt B8DBU8, EC 4.2.1.9
  (2R)-2,3-dihydroxy-3-methylbutanoate => 3-methyl-2-oxobutanoate + H2O [RHEA:24809]
  (2R,3R)-2,3-dihydroxy-3-methylpentanoate => (S)-3-methyl-2-oxopentanoate + H2O [RHEA:27694]
  Cofactors: [2Fe-2S] cluster, Mg(2+)
  Function: Functions in the biosynthesis of branched-chain amino acids. Catalyzes the dehydration of (2R,3R)-2,3-dihydroxy-3-methylpentanoate (2,3-dihydroxy-3-methylvalerate) into 2-oxo-3-methylpentanoate (2-oxo-3-methylvalerate) and of (2R)-2,3-dihydroxy-3-methylbutanoate (2,3-dihydroxyisovalerate) into 2-oxo-3-methylbutanoate (2-oxoisovalerate), the penultimate precursor to L-isoleucine and L-valine, respectively.
  Evidence for the pathway: by sequence model
